Caption: Figure 3. Scheme of the salt stress response pathway that includes salt homeostasis control. The question marks in red point at the stages in salt stress signaling that are poorly understood, including the perception of the salt stress signal (question (Q)1), the mechanism that links MT disassembly with the intracellular increase in [Ca2+] (Q2), and the function of MT reassembly in salt stress tolerance (Q3).
Paper: The role of 26S proteasome-dependent proteolysis in the formation and restructuring of microtubule networks. Jasmina Kurepa, et al. Plant Signal Behav. 2012 Oct 1;7(10):1289-1295. PMC3493416, F3
Pathway figure: The role of 26S proteasome-dependent proteolysis in the formation and restructuring of microtubule networks
